Traf3ip1 (MGI:MGI:1921269)
Organism: Mus musculus
Type: Gene Ontology causal activity model

Annotated activities:
- Ift54 has microtubule binding [GO_REF:0000008]
- Ift54 acts causally upstream of or within neural tube patterning (occurs in embryo) [PMID 21945076]
- Ift54 acts causally upstream of or within negative regulation of tyrosine phosphorylation of STAT protein [GO_REF:0000008]
- Ift54 acts causally upstream of or within intraciliary transport [PMID 19253336]
- Ift54 acts causally upstream of or within cilium assembly [PMID 21945076]
- Ift54 acts causally upstream of or within embryonic heart tube development (results in development of heart) [PMID 21945076]
- Ift54 acts causally upstream of or within negative regulation of smoothened signaling pathway (part of dorsal/ventral neural tube patterning; occurs in embryo) [PMID 21945076]
- Ift54 acts causally upstream of or within negative regulation of interferon-beta production [PMID 22079989]
- Ift54 acts causally upstream of or within regulation of DNA binding [GO_REF:0000008]
- Ift54 acts causally upstream of or within embryonic digit morphogenesis [PMID 21945076]
- Ift54 acts causally upstream of or within post-anal tail morphogenesis [PMID 21945076]
- Ift54 acts causally upstream of or within negative regulation of defense response to virus [PMID 22079989]
- Ift54 acts causally upstream of or within negative regulation of transcription by RNA polymerase II [GO_REF:0000008]
- Ift54 acts causally upstream of or within embryonic camera-type eye development (results in development of eye) [PMID 21945076]
- Ift54 has protein binding; input Ift20 [PMID 21307337]
- Ift54 has signaling receptor binding [GO_REF:0000008]
- Ift54 has tubulin binding [GO_REF:0000008]
Other statements:
- Ift54 (located in axoneme) [PMID 21945076]
- Ift54 (located in centrosome) [PMID 19253336]
- Ift54 (located in ciliary basal body) [PMID 21945076]
- Ift54 (located in cilium) [PMID 19253336]
- Ift54 (located in cytosol) [GO_REF:0000008]
- Ift54 (located in microtubule cytoskeleton) [GO_REF:0000008]
- Ift54 (part of intraciliary transport particle B) [PMID 19253336]